# The Type VI Symbiosis/Virulence Secretory System (T6SS) Family (TC 3.A.23)

Transporter Classification Database family. Class 3: Primary Active Transporters; subclass 3.A: P-P-bond-hydrolysis-driven transporters. Superfamily: ATP-dependent Clp Protease (Clp) Superfamily.

Some Vibrio cholerae strains do not cause cholera and instead cause human infections. One such strain possesses on its small chromosome a 15 cistron operon that catalyze protein secretion A hydrophobic N-terminal sequence is not required (Pukatzki et al., 2006; Filloux et al., 2008). The protein substrates can be secreted into the extracellular medium, into eukaryotic cells, and into other bacteria. The genes have been named vasA-L (virulence-associated secretion) or the type VI secretion system (T6SS). At least some of the vas genes are required for cytotoxicity by a contact-dependent mechanism. Since major reassembly of a T6SS is necessary after each secretion event, accurate timing and localization of T6SS assembly is important (Lin et al. 2022). While Acinetobacter and Burkholderia thailandensis can assemble T6SS at any site, a significant subset of T6SS assemblies localizes precisely to the site of contact between neighboring bacteria (Lin et al. 2022). Type VI secretion system dynamics have been modeled as a state-dependent random walk (Miller and Murray 2023). Type VI secretion system dynamics have been modeled as a state-dependent random walk (Miller and Murray 2023).

The Type VI secretion system (T6SS) is an injection apparatus that uses a spring-like mechanism for effector delivery. The contractile tail is composed of a needle tipped by a sharpened spike and wrapped by the sheath that polymerizes in an extended conformation on the assembly platform or baseplate. Contraction of the sheath propels the needle and effectors associated with it into target cells. The passage of the needle through the cell envelope of the attacker is assured by a dedicated trans-envelope channel complex. This membrane complex (MC) consists of the TssJ lipoprotein, and the TssL and TssM inner membrane proteins. MC assembly is a hierarchized mechanism in which the different subunits are recruited in a specific order: TssJ, TssM and then TssL. Once assembled, the MC serves as a docking station for the baseplate. In enteroaggregative E. coli, the MC is accessorized by TagL, a peptidoglycan-binding (PGB) inner membrane-anchored protein. Santin et al. 2019 showed that the PGB domain is the only functional domain of TagL, and that the N-terminal TMS mediates contact with the TssL transmembrane helix. TagL is recruited to the membrane complex downstream of TssL and is not required for baseplate docking.

Many Gram-negative bacteria have homologous genes as well as potential effector genes. The V. cholerae Vas system may secrete proteins called Hep, VrgG1, VrgG2 and VrgG3. VasK (1181 aas) resembles IcmF (973 aas; AAU26555) of the Legionella pneumophila Dot system throughout most of its length. Similarly, VasF (257 aas) resembles IcmH (261 aas; AAU26556) of the Dot system. Throughout most of its length and like the VasF protein, IcmH shows 4 peaks of hydrophobicity. VasF and IcmH also show sequence similarity with portions of the OmpA/MotB proteins, possibly possessing a peptidoglycan binding domain. While all 15 cistrons of the vas operon are presented under TC# 3.A.23.1.1, it is unlikely that they all function directly in transport. For example, VasG resembles the E. coli ClpB ATP-dependent, stress-induced, heat shock chaperone protein that uses ATP hydrolysis to unfold denatured proteins in conjunction with DnaJK and GrpE. Moreover, VasH resembles a sigma-54-dependent transcriptional activator, and a sigma-54 is encoded downstream of the vas operon. Only VasA, VasF and VasK have been shown to promote virulence. ATP hydroloysis is involved in the energization process (Pukatzki et al. 2006; Basler and Mekalanos 2012).

In Vibrio cholerae, the T6SS secretes three related proteins extracellularly, VgrG-1, VgrG-2, and VgrG-3. Protein structure search algorithms predict that VgrG-related proteins assemble into a trimeric complex that is analogous to that formed by the two trimeric proteins gp27 and gp5 that make up the baseplate 'tail spike' of Escherichia coli bacteriophage T4. VgrG-1 interacts with itself, VgrG-2, and VgrG-3, suggesting that such a complex does form (Pukatzki et al. 2007). Because the phage tail spike protein complex acts as a membrane-penetrating structure as well as a conduit for the passage of DNA into phage-infected cells, the VgrG components of the T6SS apparatus may assemble a 'cell-puncturing device' analogous to phage tail spikes to deliver effector protein domains through membranes of target host cells. As noted above, the VgrGs, share structural features with the cell-puncturing device of the T4 bacteriophage. Possibly, they are used in a similar fashion by bacteria to puncture host cell membranes and insert the T6SS apparatus into the host cytosol. A number of VgrGs contain C-terminal extensions with effector-domains. Thus, the VISP may translocate soluble effectors as well as VgrG effector-domains (Pukatzki et al. 2009). The type VI secretion apparatus and phage tail-associated protein complexes share a common evolutionary origin (Leiman et al. 2009).

Several Gram-negative bacterial pathogens and symbions have T6SSs (Saier 2006). In Edwardsiella tarda, an E. tarda virulent protein (EVP) gene cluster is involved in protein secretion, and the entire EVP cluster codes for a T6SS. All the 16 EVP genes were mutagenized; the secretion of EvpP was dependent on 13 EVP proteins including EvpC (a homologue of Hcp) and EvpI but not EvpD and EvpJ. The 16 EVP proteins were grouped according to their functions and cellular locations. The first group comprises 11 non-secreted and possibly intracellular apparatus proteins. Among them, EvpO, a putative ATPase which contains a Walker A motif, shows possible interactions with three EVP proteins (EvpA, EvpL and EvpN). The second group includes three secreted proteins (EvpC, EvpI and EvpP). The secretion of EvpC and EvpI is mutually dependent, and they are required for the secretion of EvpP. An interaction between EvpC and EvpP was demonstrated. Two proteins (EvpD and EvpJ) are not required for the T6SS-dependent secretion (Zheng and Leung 2007).

Protein secretion by the T6SS of Vibrio cholerae requires the action of a dynamic intracellular tubular structure that is structurally and functionally homologous to contractile phage tail sheaths. Sheaths of the T6SS cycle between assembly, quick contraction, disassembly and re-assembly (Basler et al. 2012). Whole-cell electron cryotomography showed that the sheaths appear as long tubular structures in either extended or contracted conformations that are connected to the inner membrane by a distinct basal structure. Possibly, contraction of the type VI secretion system sheath provides the energy needed to translocate proteins out of effector cells and into adjacent target cells. The type VI secretion system (T6SS) is a transmembrane protein nanomachine employed by many gram-negative bacteria to directly translocate effectors into adjacent cells or the extracellular milieu, showing multiple functions in both interbacterial competition and bacteria-host interactions. Metal ion transport is a newly discovered T6SS function of the system (Yang et al. 2021).

Type 6 secretion dynamics within and between bacterial cells have been measured (Basler and Mekalanos 2012). ClpV imaging provided evidence that P. aeruginosa likely recycles T6SS membrane base plate components and can sense T6SS activity in nearby cells (Basler and Mekalanos 2012). Because T6SS dueling events were spatially and temporally linked, they likely mark the exact location of T6SS translocation of protein components (e.g., VgrG and/or effector proteins) between cells. T6SS dueling may reflect social interactions between heterologous T6SS+ species that coexist in the same niche. One of the substrates of a T6SS in Dickeya dadantii is an Rhs protein that mediates intercellular competition with other bacteria (Koskiniemi et al. 2013). This protein carries polymorphic C-terminal toxin domains which are deployed to inhibit the growth of neighboring cells. They also contain immunity protein domains that neutralize the toxins to protect the producing cells. In Bacillus subtilis,a distantly related WapA proteini is exported via the general secretory pathway and delivers the tRNase toxins into neighboring target cells (Koskiniemi et al. 2013).

The T6SS is a dynamic organelle that bacteria use to target prey cells for inhibition via translocation of effector proteins. Opposed T6SS organelles in adjacent sister cells of Pseudomonas aeruginosa give rise to 'T6SS dueling' and likely reflect a biological process that is driven by T6SS antibacterial attack. Basler et al. (2013) have shown T6SS dueling behavior influences the ability of P. aeruginosa to prey upon heterologous bacterial species. T6SS-dependent killing of either Vibrio cholerae or Acinetobacter baylyi is greatly stimulated by T6SS activity occurring in those prey species. Thus, in P. aeruginosa, T6SS organelle assembly and lethal counterattack are regulated by a signal that corresponds to the point of attack of the T6SS apparatus elaborated by a second aggressive T6SS+ bacterial cell.

Bacterial T6SSs are akin to bacteriophage tails, with VgrG proteins acting as a puncturing device. The P. aeruginosa H1-T6SS is involved in bacterial killing and the delivery of three toxins, Tse1-3. Hachani et al. 2014 demonstrated the independent contribution of the three H1-T6SS co-regulated vgrG genes, vgrG1abc, to bacterial killing. A putative toxin is encoded in the vicinity of each vgrG gene, supporting the concept of specific VgrG/toxin couples. VgrG1c is involved in the delivery of an Rhs protein, RhsP1. The RhsP1 C-terminus carries a toxic activity, from which the producing bacterium is protected by immunity. VgrG1a-dependent toxicity is associated with the PA0093 gene encoding a two-domain protein with a putative toxin domain (Toxin_61) at the C terminus. VgrG1b-dependent killing is detectable upon complementation of a triple vgrG1abc mutant. The VgrG1b-dependent killing is mediated by PA0099, which has the characteristics of superfamily nuclease 2 toxins. Several additional vgrG genes are encoded on the P. aeruginosa genome and are not linked genetically to other T6SS genes; they encode putative toxins. These associations support the notion of a form of secretion system in which VgrG acts as the carrier (Hachani et al. 2014).

Natural competence for transformation allows horizontal gene transfer and occurs through the uptake of external DNA followed by integration into the genome (see TC# 3.A.11). Borgeaud et al. 2015 showed that the T6SS, which serves as a predatory killing device, is part of the competence regulon in Vibrio cholerae (see TC# 3.A.11.2.3). The T6SS-encoding gene cluster is under positive control by the competence regulators, TfoX and QstR, and is induced by growth on chitinous surfaces (Borgeaud et al. 2015). Live-cell imaging revealed that deliberate killing of nonimmune cells via competence-mediated induction of T6SS releases DNA and makes it accessible for horizontal gene transfer in V. cholerae

The generalized nomenclature for T6SSs uses the Tss nomenclature, TssA - M, for the core constituents of a system (Cianfanelli et al. 2016). TssJLM form a membrane complex, solved at 11.6 Å, showing a structure with 5-fold symmetry which extends from a substantial base in the cytoplasm and inner membrane, through periplasmic arches, into a periplasmic tip complex contacting the outer membrane. This complex is assembled sequentially from TssJ, TssM, and TssL. Large conformational changes on assembly of an active T6SS cause the C-terminus of TssM to cross the outer membrane, forming a transient pore through which the puncturing spike passes (Cianfanelli et al. 2016)

Contractile injection systems mediate bacterial cell-cell interactions by a bacteriophage tail-like structure. In contrast to extracellular systems, the type 6 secretion system (T6SS) is defined by intracellular localization and attachment to the cytoplasmic membrane. Böck et al. 2017 used cryo-focused ion beam milling, electron cryotomography, and functional assays to study a T6SS in Amoebophilus asiaticus The in situ architecture revealed three modules, including a contractile sheath-tube, a baseplate, and an anchor. All modules showed conformational changes upon firing. Lateral baseplate interactions coordinated T6SSs in hexagonal arrays. The system mediated interactions with host membranes and may participate in phagosome escape. Evolutionary sequence analyses predicted that T6SSs are widespread. (Böck et al. 2017). T6SSs and their effectors have been reviewed (Russell et al. 2014; Silverman et al. 2012; Galán and Waksman 2018; Clemens et al. 2018; Lennings et al. 2018; Iacob et al. 2018).

prePAAR is a conserved motif found in over 6000 putative TMS-containing effectors encoded predominantly by 15 genera of Proteobacteria. Based on differing numbers of TMSs, effectors group into two distinct classes that both require a member of the Eag family of T6SS chaperones for export. Co-crystal structures of class I and class II effector TMS-chaperone complexes from Salmonella enterica Typhimurium and Pseudomonas aeruginosa, respectively, revealed that Eag chaperones mimic transmembrane helical packing to stabilize effector TMSs (Ahmad et al. 2020). In addition to participating in the chaperone-TMD interface, prePAAR residues mediate effector-VgrG spike interactions. Thus, mechanisms of chaperone-mediated stabilization and secretion of two distinct families of T6SS membrane protein effectors have been identified.

The reaction catalyzed by most T6SSs is:

Protein and/or DNA (cytoplasm of the donor) → Protein and/or DNA (cytoplasm of the recipient).